A KEGG ortholog group

Name of this ortholog: MarR family transcriptional regulator, negative regulator of the multidrug operon emrRAB
KEGG ortholog K15974
Symbol: emrR, mprA

Genes in model organisms:
* Escherichia coli K-12 MG1655: mprA
